# conserved hypothetical protein (PA1598)

Organism: Pseudomonas aeruginosa PAO1
Location: Cytoplasmic Membrane
General function: pantothenate biosynthetic process
Specific function: 3-methyl-2-oxobutanoate hydroxymethyltransferase activity, catalytic activity